One subsystem of OptFlux repository model iCyc792, a genome-scale metabolic model of an organism that the file does not name: 5 reactions and 3 genes.
The model file names no subsystems; reactions are grouped by the subsystem or pathway that their identifiers have in BiGG, VMH, KEGG or MetaCyc, so a group may be only a fragment of its pathway.

- 2-Oxoglutarate + L-Leucine ⇌ L-Glutamate + 4MOP in the cytosol. L-Leucine:2-oxoglutarate aminotransferase (EC 2.6.1.42), encoded by PCC7424_4800.
- 2-Oxoglutarate + L-Valine ⇌ L-Glutamate + 3-Methyl-2-oxobutanoate in the cytosol. L-Valine:2-oxoglutarate aminotransferase (EC 2.6.1.42), encoded by PCC7424_4800.
- 2-Oxoglutarate + L-Isoleucine ⇌ L-Glutamate + 3MOP in the cytosol. L-Isoleucine:2-oxoglutarate aminotransferase (EC 2.6.1.42), encoded by PCC7424_4800.
- Acetyl-CoA + Propionyl-CoA ⇌ CoA + 2-Methylacetoacetyl-CoA in the cytosol. Propanoyl-CoA:acetyl-CoA C-acyltransferase (EC 2.3.1.16), encoded by PCC7424_0494.
- H2O + NAD + L-beta-Leucine ⇌ NH3 + NADH + H+ + beta-Ketoisocaproate in the cytosol. (3R)-beta-Leucine:NAD+ oxidoreductase(deaminating) (EC 1.4.1.9), encoded by PCC7424_2278.

Genes: PCC7424_4800, PCC7424_0494, PCC7424_2278

Subsystem: Valine, leucine and isoleucine degradation